Thromboxane B2
Rattus norvegicus, Comparative Toxicogenomics Database, MeSH D013929

Effects on cell and tissue processes:
- 3,4-dihydroxyphenyllactic acid inhibits the reaction [[dimethoxon affects arachidonic acid metabolic process] which results in increased abundance of Thromboxane B2], in Plasma (PMID 20843270)
- [dimethoxon affects arachidonic acid metabolic process] which results in increased abundance of Thromboxane B2, in Plasma (PMID 20843270)
- [Tetrachlorodibenzodioxin results in increased arachidonic acid metabolic process] which results in increased abundance of Thromboxane B2, in Liver (PMID 32387183)
- [Tetrachlorodibenzodioxin results in increased arachidonic acid metabolic process] which results in increased abundance of Thromboxane B2 analog, in Liver (PMID 32387183)
- [Sodium Fluoride affects icosanoid biosynthetic process] which results in decreased abundance of Thromboxane B2, in Corpus Striatum (PMID 31175943)
- dazoxiben inhibits the reaction [[Deoxycholic Acid results in increased prostanoid biosynthetic process] which results in increased abundance of Thromboxane B2], in Colon, Intestinal Mucosa (PMID 6438153)
- [dazoxiben results in decreased prostanoid biosynthetic process] which results in decreased abundance of Thromboxane B2, in Colon, Intestinal Mucosa (PMID 6438153)
- [Deoxycholic Acid results in increased prostanoid biosynthetic process] which results in increased abundance of Thromboxane B2, in Colon, Intestinal Mucosa (PMID 6438153)
- Indomethacin inhibits the reaction [[Deoxycholic Acid results in increased prostanoid biosynthetic process] which results in increased abundance of Thromboxane B2], in Colon, Intestinal Mucosa (PMID 6438153)
- [Indomethacin results in decreased prostanoid biosynthetic process] which results in decreased abundance of Thromboxane B2, in Colon, Intestinal Mucosa (PMID 6438153)
- phenidone inhibits the reaction [[Deoxycholic Acid results in increased prostanoid biosynthetic process] which results in increased abundance of Thromboxane B2], in Colon, Intestinal Mucosa (PMID 6438153)
- [phenidone results in decreased prostanoid biosynthetic process] which results in decreased abundance of Thromboxane B2, in Colon, Intestinal Mucosa (PMID 6438153)
